MNXR133406: peroxidase

Reaction: D-dopa + H2O2 = Acceptor + 2 H2O
Not balanced or not checked.
Compounds:
- D-dopa (MNXM48427; chebi:149689), C9H11NO4, charge 0, SMILES [NH3+][C@H](CC1=CC=C(O)C(O)=C1)C(=O)[O-]
- H2O2 (MNXM732620; chebi:16240), H2O2, charge 0, SMILES [H]OO[H]
- Acceptor (MNXM8975; keggC:C00028)
- H2O (WATER; mnx:WATER), H2O, charge 0, SMILES [H]O[H]
EC numbers: 1.11.1.7 (peroxidase)

The same reaction in each source database:
- SABIO-RK 7650: H2O2 + D-Dopa = 2 H2O + Oxidized donor
